Model depicting the mechanisms through which 6BT induces DNA damage signaling and subsequent differentiation and growth inhibition
ATP Depletion Triggers Acute Myeloid Leukemia Differentiation through an ATR/Chk1 Protein-dependent and p53 Protein-independent Pathway. Amitabha Chakrabarti, et al. J Biol Chem. 2012 Jul 6;287(28):23635-23643. PMC3390638, F8

Text mining of the figure suggests these Homo sapiens genes: ATP8A2, ATR, ANTXR1, MMAB, SERPINA2, TP53, TP63, TP73, CHEK1, CDKN1A, TCEAL1, NSG1, H3P16
